Reaction: (R)-lactate (MNXM1371362) + H(+) (MNXM1) + sulfate (MNXM58) = (R)-2-O-sulfolactate (MNXM3764) + H2O (WATER)
Mass and charge balanced.
Compounds:
- (R)-lactate (MNXM1371362; chebi:16004), C3H5O3, charge -1, SMILES C[C@@H](O)C(=O)[O-]
- H(+) (MNXM1; mnx:PROTON), H, charge 1, SMILES [H+]
- sulfate (MNXM58; chebi:16189), O4S, charge -2, SMILES O=S(=O)([O-])[O-]
- (R)-2-O-sulfolactate (MNXM3764; chebi:58737), C3H4O6S, charge -2, SMILES C[C@@H](OS(=O)(=O)[O-])C(=O)[O-]
- H2O (WATER; mnx:WATER), H2O, charge 0, SMILES [H]O[H]

The same reaction in each source database:
- KEGG: (R)-2-O-Sulfolactate + H2O <=> (R)-Lactate + Sulfate
- Rhea: (R)-2-O-sulfolactate + H2O = (R)-lactate + sulfate + H(+)
- ModelSEED: H2O + (R)-2-O-Sulfolactate = Sulfate + H+ + D-Lactate

Names: (R)-2-O-sulfolactate 2-sulfohydrolase; R01448; D-lactate-2-sulfatase
EC numbers: 3.1.6.17 (D-lactate-2-sulfatase)
Source identifiers: KEGG R01448, Rhea 20337, ModelSEED rxn14257
MetaNetX MNXR106998
